Pathway figure: Targeting the cell cycle in breast cancer
Paper: Targeting the cell cycle in breast cancer: towards the next phase. KL Thu, et al. Cell Cycle. 2018;17(15):1871-1885. PMC6152498, F2
Possible Homo sapiens genes, matched automatically to the figure's text: FGFR1, CDK1, MTOR, MYC, CDK6, CDK4, CDK2, TTK, APC, PLK4

Caption: Targeting the cell cycle in breast cancer. (a) Cell cycle vulnerabilities of HR+ breast tumours. The Rb/E2F/CDK4/6 pathway is generally competent in HR+ breast cancers, making these cells dependent on CDK4/6 for progression through the restriction point. In such cells with intact Rb, CDK4/6 inhibitors induce cell cycle arrest in G0/G1. (b) Potential mechanisms of resistance to CDK4/6 inhibitors in HR+ breast cancers. To overcome resistance to CDK4/6 inhibition, cells acquire molecular alterations that enable them to bypass the restriction point and uncouple their dependency on CDK4/6 activity for cell cycle progression. (c) Cell cycle vulnerabilities of TNBC tumours. TNBC tumours are typically TP53 mutant, highly aneuploid, and often exhibit centrosome amplification. These features make TNBC cells susceptible to the induction of further, intolerable, aneuploidy and multipolar spindle formation. TTK and PLK4 inhibitors potentiate genomic instability and chromosome segregation errors in mitosis leading to cell death. (d) Potential mechanisms of resistance to TTK inhibition in TNBC. Gatekeeper mutations in TTK and delay of mitotic exit through impaired function of the APC/C have been demonstrated to confer resistance to TTK targeting drugs. Blue arrows/type indicate DNA amplification or activating mutations. Dashed lines indicate loss of activity/function. * indicates a gatekeeper mutation. Cell cycle checkpoints are indicated in red.
